ATRNL1
Organism: Homo sapiens
Identifier: Q5VV63
Protein name: Attractin-like protein 1

Regulation collected from pathway and interaction resources:
- AR (Androgen receptor) regulates transcription of ATRNL1 [HTRIdb, JASPAR, ReMap, DoRothEA confidence C; PMID 20610535]

Intercellular roles and location: cell surface, intracellular, plasma membrane transmembrane, receptor, transmembrane, transmembrane predicted